Relations of Homo sapiens HTR5BP in Comparative Toxicogenomics Database, through Pathway Commons

HTR5BP is affected by 4,4'-sulfonyldiphenol [PMID 33476716].